Relations of Homo sapiens CCDC66 in Comparative Toxicogenomics Database, through Pathway Commons

CCDC66 is affected by atrazine [PMID 22378314]; benzo[a]pyrene [PMID 27901495]; butanal [PMID 26079696]; cyclosporin A [PMID 20106945]; dicrotophos [PMID 28302478]; doxorubicin [PMID 29803840]; ethyl methanesulfonate [PMID 23649840]; methyl methanesulfonate [PMID 23649840]; thimerosal [PMID 27188386]; urethane [PMID 28818685]; valproic acid [PMID 29154799]; vorinostat [PMID 27188386].